# (2E,6E)-farnesol:NAD+ 1-oxidoreductase
KEGG reaction R10412

[Equation]
(2E,6E)-Farnesol + NAD+ <=> 2-trans,6-trans-Farnesal + NADH + H+

[Compounds]
- NAD+ (C00003, C21H28N7O14P2)
- NADH (C00004, C21H29N7O14P2)
- H+ (C00080, H)
- (2E,6E)-Farnesol (C01126, C15H26O)
- 2-trans,6-trans-Farnesal (C03461, C15H24O)

[Substrate-product pairs]
- (2E,6E)-Farnesol / 2-trans,6-trans-Farnesal (RC00649)

[Pathways]
- Terpenoid backbone biosynthesis (map00900)
- Sesquiterpenoid and triterpenoid biosynthesis (map00909)
- Biosynthesis of secondary metabolites (map01110)

[Enzymes]
- farnesol dehydrogenase (NAD+) (EC 1.1.1.354)

[Orthologs]
- NAD+-dependent farnesol dehydrogenase (FLDH, K15891): Arabidopsis FLDH

[Cross-references]
- RHEA: 37170
